cd44a (ZFIN:ZDB-GENE-110429-1)
GO-CAM causal activity model. Organism: Danio rerio.

Annotated activities:
- cd44a acts causally upstream of or within vasculature development [genetic interaction: PMID 25767277]